TS 108
Rattus norvegicus, Comparative Toxicogenomics Database, MeSH C482068

Interactions in context:
- TS 108 inhibits the reaction [Estradiol results in increased activity of ESR1 protein] (PMID 15671561)
- TS 108 binds to and results in increased activity of ESR2 protein (PMID 15671561)
